A biochemical reaction

Equation:
(E)-4-(Trimethylammonio)but-2-enoyl-CoA + L-Carnitine <=> (E)-4-(Trimethylammonio)but-2-enoate + L-Carnitinyl-CoA

Compounds:
* L-Carnitine (C00318, C7H15NO3)
* (E)-4-(Trimethylammonio)but-2-enoate (C04114, C7H13NO2)
* (E)-4-(Trimethylammonio)but-2-enoyl-CoA (C20748, C28H48N8O17P3S)
* L-Carnitinyl-CoA (C20750, C28H50N8O18P3S)

Substrate-product pairs:
* L-Carnitine / L-Carnitinyl-CoA (RC00014)
* (E)-4-(Trimethylammonio)but-2-enoate / (E)-4-(Trimethylammonio)but-2-enoyl-CoA (RC00131)

This reaction is (E)-4-(trimethylammonio)but-2-enoyl-CoA:L-carnitine CoA-transferase.
KEGG reaction R10643

Enzymes:
* L-carnitine CoA-transferase (EC 2.8.3.21)

Orthologs:
* L-carnitine CoA-transferase (caiB, K08298): E. coli caiB
